HRH4
Type: protein
Organism: Homo sapiens
Identifier: Q9H3N8
Protein name: Histamine H4 receptor

Targets:
1. HRH4 up-regulates the activity of GNAI1 by binding. PMID 31160049
2. HRH4 up-regulates the activity of GNAI3 by binding. PMID 31160049